TCEAL5 (Homo sapiens): relations recorded in Comparative Toxicogenomics Database

TCEAL5 is affected by aristolochic acid A [PMID 33212167]; benzo[a]pyrene [PMID 27901495]; bisphenol A [PMID 31601247]; potassium dichromate [PMID 23718831].